GEP7 (SGD:S000003025)
Organism: Saccharomyces cerevisiae S288C
Type: Gene Ontology causal activity model

Annotated activities:
- GEP7 has no recorded molecular function [no data found: GO_REF:0000015]
- GEP7 has no recorded biological process [no data found: GO_REF:0000015]
Other statements:
- GEP7 (located in mitochondrion) [high throughput direct assay: PMID 16823961]